MNXR170060: reaction in the MetaNetX namespace

Reaction: reduced [NADPH--hemoprotein reductase] (MNXM1090405) + leukotriene B4 (MNXM1368516) + O2 (MNXM735438) = oxidized [NADPH--hemoprotein reductase] (MNXM1090406) + 18-hydroxy-leukotriene B4 (MNXM745238) + H2O (WATER)
Not balanced or not checked.
Compounds:
- reduced [NADPH--hemoprotein reductase] (MNXM1090405; rheaG:11964)
- leukotriene B4 (MNXM1368516; chebi:57461), C20H31O4, charge -1, SMILES CCCCC/C=C\C[C@@H](O)/C=C/C=C/C=C\[C@@H](O)CCCC(=O)[O-]
- O2 (MNXM735438; chebi:15379), O2, charge 0, SMILES O=O
- oxidized [NADPH--hemoprotein reductase] (MNXM1090406; rheaG:11965)
- 18-hydroxy-leukotriene B4 (MNXM745238; chebi:137391), C20H31O5, charge -1, SMILES CCC(O)CC/C=C\C[C@@H](O)/C=C/C=C/C=C\[C@@H](O)CCCC(=O)[O-]
- H2O (WATER; mnx:WATER), H2O, charge 0, SMILES [H]O[H]

The same reaction in each source database:
- Rhea 53440: leukotriene B4 + reduced [NADPH--hemoprotein reductase] + O2 = 18-hydroxy-leukotriene B4 + oxidized [NADPH--hemoprotein reductase] + H2O + H(+)
